FCN3: pathway-derived functional interactions
Reactome functional interaction network. Organism: Homo sapiens.

FCN3 acts on [catalysis] C2, C4A, C4B.
FCN3 is functionally linked, without direction, to [same complex] MASP1, MASP2.